OR51B4 (Homo sapiens): relations recorded in Comparative Toxicogenomics Database

OR51B4 is affected by all-trans-retinoic acid [PMID 17218384]; benzo[a]pyrene [PMID 27901495]; cadmium atom [PMID 24376830]; crocidolite asbestos [PMID 17331233]; formaldehyde [PMID 23649840]; kojic acid [PMID 16595896]; valproic acid [PMID 29154799].